Module M31: pectin catabolic process
Bacillus subtilis subsp. subtilis str. 168, Abasy Atlas

Enriched processes: pectin catabolic process (GO:0045490, q = 8.6e-05)
Method: natural decomposition of the regulatory network into locally independent modules

Genes:
- kdgA: KHG/KDPG aldolase
- kdgK: 2-dehydro-3-deoxygluconokinase
- kdgR: LacI family transcriptional regulator
- kdgT: 2-keto-3-deoxygluconate permease
- kduD: 2-dehydro-3-deoxy-D-gluconate 5-dehydrogenase
- kduI: 4-deoxy-l-threo-5-hexosulose-uronate ketol-isomerase
